DSTYK (dual serine/threonine and tyrosine protein kinase)
Signalling relations curated in SPIKE. Organism: Homo sapiens.

- Upstream: MIR122 inhibits (-) DSTYK. Luciferase activity assay [Tsai 2009, PMID 19296470]
- Interacts with: UBE2K (Y2H) [PMID 17145710, 17353931]; ATP5PB (Y2H) [PMID 17145710, 17353931]; IKBKE (Y2H) [PMID 17145710, 17353931]; MIF (Y2H) [PMID 17145710, 17353931]; MXI1 (IP) [PMID 17353931]; LSM12 (Y2H) [PMID 17145710, 17353931]; RPS9 (Y2H) [PMID 17145710, 17353931]; RAB14 (Y2H) [PMID 17145710, 17353931]; DDT (Y2H) [PMID 17145710, 17353931]; MAD2L1 (Y2H) [PMID 17145710, 17353931]; MTPN (Y2H) [PMID 17145710, 17353931]; HSPE1 (Y2H) [PMID 17145710, 17353931]; PSMB1 (Y2H) [PMID 17145710, 17353931]; PSMB3 (Y2H) [PMID 17145710, 17353931]; RAB5C (Y2H) [PMID 17145710, 17353931]